Causal activity model. Organism: Mus musculus.

1. activity of Ndp [direct assay: PMID 29079753]
   is causally upstream of or within positive regulation of phosphatidylinositol 3-kinase/protein kinase B signal transduction [direct assay: PMID 29079753]
2. activity of Ndp [direct assay: PMID 29079753]
   is causally upstream of or within retinal ganglion cell axon guidance [direct assay: PMID 29079753]
3. activity of Ndp [direct assay: PMID 29079753]
   is causally upstream of or within canonical Wnt signaling pathway [direct assay: PMID 29079753]
4. activity of Ndp [direct assay: PMID 29079753]
   is causally upstream of or within protein phosphorylation [direct assay: PMID 29079753]
5. activity of Ndp [direct assay: PMID 29079753]
   is causally upstream of or within gene expression [direct assay: PMID 29079753]
6. activity of Ndp [direct assay: PMID 29079753]
   is causally upstream of or within optic nerve development [direct assay: PMID 29079753]
7. activity of Ndp [direct assay: PMID 29079753]
   is causally upstream of or within response to axon injury [direct assay: PMID 29079753]

Gene products: Ndp

Model: Ndp mouse PMID:29079753